Pheniramine (INN)
KEGG drug D08355

Properties
  Formula: C16H20N2
  Exact mass: 240.1626
  Mol weight: 240.34

Efficacy
  Antiallergic, H1 receptor antagonist

Targets
  HRH1

Pathways of the targets
  Calcium signaling pathway (hsa04020)
  Neuroactive ligand-receptor interaction (hsa04080)

Interactions
  Drug interaction

Class
  Anti-allergic agent
  DG01557  Histamine receptor antagonist
  DG01482  Histamine receptor H1 antagonist

Classification
  Anatomical Therapeutic Chemical (ATC) classification > D DERMATOLOGICALS > D04 ANTIPRURITICS, INCL. ANTIHISTAMINES, ANESTHETICS, ETC. > D04A ANTIPRURITICS, INCL. ANTIHISTAMINES, ANESTHETICS, ETC. > D04AA Antihistamines for topical use > D04AA16 Pheniramine
  Anatomical Therapeutic Chemical (ATC) classification > R RESPIRATORY SYSTEM > R06 ANTIHISTAMINES FOR SYSTEMIC USE > R06A ANTIHISTAMINES FOR SYSTEMIC USE > R06AB Substituted alkylamines > R06AB05 Pheniramine
  Risk category of Japanese OTC drugs > Second-class OTC drugs > Inorganic and organic chemicals > Pheniramine
  Drug groups > Anti-allergic agent > DG01557  Histamine receptor antagonist > DG01482  Histamine receptor H1 antagonist > DG01100  Pheniramine
  Target-based classification of drugs > G Protein-coupled receptors > Rhodopsin family > Histamine > HRH1

Comment
  Pheniramine derivative
  ATC code: D04AA16 R06AB05
  Chemical structure group: DG01100

Cross-references
  CAS: 86-21-5
  PubChem: 96025042
  LigandBox: D08355
  NIKKAJI: J4.935B
